MNXR117141: reaction in the MetaNetX namespace

Reaction: H(+) (MNXM1) + 2 a soluble [acyl-carrier protein] (MNXM740695) + a 3-(3-hydroxyalkanoyloxy)alkanoate (MNXM741824) = 2 a (3R)-3-hydroxyacyl-[acyl-carrier protein] (MNXM738487) + H2O (WATER)
Mass and charge balanced.
Compounds:
- H(+) (MNXM1; mnx:PROTON), H, charge 1, SMILES [H+]
- a soluble [acyl-carrier protein] (MNXM740695; metacycM:ACP), C14H25N3O8PS*2, charge -1, SMILES [*]N[C@@H](COP(=O)([O-])OCC(C)(C)[C@@H](O)C(=O)NCCC(=O)NCCS)C([*])=O
- a 3-(3-hydroxyalkanoyloxy)alkanoate (MNXM741824; metacycM:3-3-HAAs), C8H11O5*2, charge -1, SMILES [*]C[C@@H](O)CC(=O)O[C@H](C[*])CC(=O)[O-]
- a (3R)-3-hydroxyacyl-[acyl-carrier protein] (MNXM738487; metacycM:OH-ACYL-ACP), C18H30N3O10PS*3, charge -1, SMILES [*]C[C@@H](O)CC(=O)SCCNC(=O)CCNC(=O)[C@H](O)C(C)(C)COP(=O)([O-])OC[C@H](N[*])C([*])=O
- H2O (WATER; mnx:WATER), H2O, charge 0, SMILES [H]O[H]

The same reaction in each source database:
- MetaCyc RXN-11762: 2 a (3R)-3-hydroxyacyl-[acyl-carrier protein] + H2O => a 3-(3-hydroxyalkanoyloxy)alkanoate + 2 a soluble [acyl-carrier protein] + H+
